Tryparedoxin
KEGG compound C16663

Reactions:
Tryparedoxin + ROOH <=> Tryparedoxin disulfide + H2O + ROH (R08360, EC 1.11.1.-)
Trypanothione + Tryparedoxin disulfide <=> Trypanothione disulfide + Tryparedoxin (R08361)
2'-Deoxyribonucleoside diphosphate + Tryparedoxin disulfide + H2O <=> Ribonucleoside diphosphate + Tryparedoxin (R08363, EC 1.17.4.1)

Pathways:
Glutathione metabolism (map00480)
Metabolic pathways (map01100)

Cross-references:
PubChem: 51090987
